SBML model, repository sybila/biodivine-boolean-models: IL-1 Signaling (part 2 of 4)

Publication: PMID 21968890

The pro-inflammatory cytokines interleukin 1 (IL-1) and 6 (IL-6) are crucially involved in the regulation of a multitude of physiological processes, in particular coordinating the immune response upon bacterial infection and tissue injury. Both interleukins induce complex signalling cascades and trigger the production of mitogenic, pro-proliferative, anti-apoptotic, chemotactic, and pro-angiogenic factors thereby affecting the delicate balance between regenerationvs. invasive growth, tumourigenesis and metastasis. Moreover, several links to insulin resistance have been found within their associated signalling networks. Focusing on this from a systems biology perspective, we introduce comprehensive large-scale network models of IL-1 and IL-6 signalling which are based on a logical modelling approach and reflect the current biological knowledge. Theoretical network analysis enabled us to uncover general topological features and to make testable predictions on the stimulus-response behaviour of the networks. In this context, non-intuitive network-wide species dependencies as well as structures of regulatory feedback and feed-forward mechanisms could be characterised. By integrating high-throughput phosphoproteomic data from primary human hepatocytes we optimised the model structures to obtain models with high prediction accuracy for hepatocytes. Our model-based data analysis, for instance, suggested model modifications regarding (i) Akt contribution to IL-1-stimulated p38 MAPK activation and (ii) insignificant p38 MAPK activation in response to IL-6. In light of the presented results and in conjunction with the detailed model documentations, both models hold great potential for theoretical studies and practical applications.

- ccl2: symbol S_35; in cytosol; initial 0; levels 0-1. Chemokine (C-C motif) ligand 2 [Homo sapiens(human)] UniProt ID: P13500
- ap1: symbol S_36; in cytosol; initial 0; levels 0-1. UniProt ID: P05412
- hnf4a: symbol S_37; in cytosol; initial 0; levels 0-1. Hepatocyte nuclear factor
- pi3k: symbol S_38; in cytosol; initial 0; levels 0-1. Phosphatidylinositol-4,5-bisphosphate 3-kinase, catalytic subunit alpha [Homo sapiens(human)]
- upa: symbol S_39; in cytosol; initial 0; levels 0-1. Plasminogen activator, urokinase receptor [Homo sapiens (human)]
- irak4: symbol S_40; in cytosol; initial 0; levels 0-1. Interleukin-1 receptor-associated kinase 4 [Homo sapiens(
- elk1: symbol S_42; in cytosol; initial 0; levels 0-1. ELK1, member of ETS oncogene family [Homo sapiens (human)]
- a20: symbol S_44; in cytosol; initial 0; levels 0-1. AN1-type zinc finger protein 5 UniProt ID: O76080 alternative names:
- ikkaa: symbol S_45; in cytosol; initial 0; levels 0-1. Noncanonical homodimeric IKKa complex [1].
- dum_irak1_or_2_traf6_ub: symbol S_46; in cytosol; initial 0; levels 0-1. Dummy Species [1].
- dum_mek3_or_4_or_6_nuc_p38: symbol S_47; in cytosol; initial 0; levels 0-1. Dummy Species [1].
- mek7: symbol S_48; in cytosol; initial 0; levels 0-1. Mitogen-activated protein kinase kinase 7 [Homo sapiens (human)]
- tdum_il1ra_ilr12: symbol S_49; in cytosol; initial 0; levels 0-1. Timescale dummy species [1].
- ikba_diss: symbol S_50; in cytosol; initial 0; levels 0-1. Incomplete IKBA phosphorylation and subsequent inhibitor dissociation without degradation [1].
- irak1c: symbol S_52; in cytosol; initial 0; levels 0-1. Alternative splice pattern of IRAK1. Found predominant form of IRAK1 expressed in the brain, inducible in monocytes and dendritic cells, kinase-dead, dominant-negative protein, cannot be phosphorylated by IRAK4 due to a lack of IRAK4 phosphorylation site [1]. Interleukin-1
- tdum_cyt_p38_tak1_tab: symbol S_53; in cytosol; initial 0; levels 0-1. Timescale dummy species [1].
- ros: symbol S_54; in cytosol; initial 0; levels 0-1. Reactive oxygen species, such as enzymatic intermediates. Click here for more examples.
- jnk: symbol S_55; in cytosol; initial 0; levels 0-1. Mitogen-activated protein kinase 8 [Homo sapiens (human)]
- pro_il1b: symbol S_56; in cytosol; initial 0; levels 0-1. Inactive cytoplasmic IL-1 beta precursor Interleukin 1, beta [Homo sapiens (human)]
- tollip: symbol S_57; in cytosol; initial 0; levels 0-1. Toll interacting protein [Homo sapiens (human)]
- mek4: symbol S_58; in cytosol; initial 0; levels 0-1. Mitogen-activated protein kinase kinase 4 [Homo sapiens (human)]
- il1r2: symbol S_59; in cytosol; initial 0; levels 0-1. Interleukin 1 receptor, type II [Homo sapiens (human)]
- dum_cebp_pro_il1b: symbol S_60; in cytosol; initial 0; levels 0-1. Dummy Species [1].
- tdum_tpl2_degr_tp2: symbol S_62; in cytosol; initial 0; levels 0-1. Timescale dummy species [1].
- dum_il1_r2: symbol S_63; in cytosol; initial 0; levels 0-1. Dummy Species [1].
- hgf: symbol S_64; in cytosol; initial 0; levels 0-1. Hepatocyte growth factor (hepapoietin A; scatter factor) [Homo sapiens (human)]
- hsp27_ps: symbol S_65; in cytosol; initial 0; levels 0-1. Heat Shock Protein 27 Serine-phosphorylated oliomeric phosphoprotein [1] UniProt ID: P04792
- cebpb: symbol S_66; in cytosol; initial 0; levels 0-1. UniProt ID: P17676 Recommended
- mkp1: symbol S_67; in cytosol; initial 0; levels 0-1. Dual specificity phosphatase 1 [Homo sapiens (human)]
- sap1: symbol S_68; in cytosol; initial 0; levels 0-1. ELK4, ETS-domain protein (SRF accessory protein 1) [Homo sapiens (human)]
- il1r1: symbol S_69; in cytosol; initial 0; levels 0-1. Interleukin 1 receptor, type I [Homo sapiens
- mek1: symbol S_70; in cytosol; initial 0; levels 0-1. Mitogen-activated protein kinase kinase 1 [Homo sapiens(human)]
- erk12: symbol S_71; in cytosol; initial 0; levels 0-1. For this model, erk 1 is not differentiated from erk2. This node therefore represents either erk 1 or erk 2 [1]. Mitogen-activated protein kinase 3
- tdum_mkp1_p38_jnk_erk12: symbol S_72; in cytosol; initial 0; levels 0-1. Dummy Species [1].
- nfkb: symbol S_73; in cytosol; initial 0; levels 0-1. Referring to p65(RelA):p50 heterodimers in this context [1]. Nuclear factor
- mek6: symbol S_74; in cytosol; initial 0; levels 0-1. Mitogen-activated protein kinase kinase 6 [Homo sapiens(human)]
- il1rc: symbol S_77; in cytosol; initial 0; levels 0-1. Heterotrimeric Il-1R signalling complex with cytoplasmic TIR domains [1]. Composed of: Il-1 (alpha or beta) Il-1 a U
- irak1_ub: symbol S_78; in cytosol; initial 0; levels 0-1. Ubiquitinated IRAK1 [1]. Interleukin-1 receptor-
- dum_ikkab_nemo_akt_or_ck2_p65: symbol S_79; in cytosol; initial 0; levels 0-1. Dummy Species [1].
- pellino: symbol S_80; in cytosol; initial 0; levels 0-1. 3 established mammalian homologues [1]. Pellino E3 ubiquitin protein ligase 1 [Homo sapiens (human)]
- cyt_p38: symbol S_81; in cytosol; initial 0; levels 0-1. Cytosolic p38-mitogen activated protein kinase (MAPK) Recommended name: Mitogen-acti
- ksrp: symbol S_82; in cytosol; initial 0; levels 0-1. KH-type splicing regulatory
- dum_cebp_il1ra: symbol S_83; in cytosol; initial 0; levels 0-1. Dummy Species [1].
- traf6: symbol S_84; in cytosol; initial 0; levels 0-1. TNF receptor-associated factor 6, E3 ubiquitin protein ligase [Homo sapiens (human)]